Organism: Alcaligenes xylosoxydans xylosoxydans (Achromobacter xylosoxidans)

Sub-pathway: dinitrogen from nitrate
Step 2 of 4: Copper-containing nitrite reductase, gene nirK, UniProt P81445, EC 1.7.2.1
  nitric oxide + Fe(III)-[cytochrome c] + H2O = Fe(II)-[cytochrome c] + nitrite + 2 H(+) [RHEA:15233]
  Cofactors: Cu(2+), Cu(+), FAD
  Location: Periplasm

Pathway: nitrate reduction (denitrification) (nitrogen metabolism) in Alcaligenes xylosoxydans xylosoxydans (Achromobacter xylosoxidans).
